Stilbenoid, diarylheptanoid and gingerol biosynthesis (pathway)

ModelSEED model template for Gram-negative bacteria, version 7. Each reaction is followed by the functional roles that bring it into a model.

3 H+ + 3 Malonyl-CoA + 4-Coumaroyl-CoA => 4 CoA + 4 CO2 + Resveratrol (rxn01180; conditional)
3 H+ + 3 Malonyl-CoA + Cinnamoyl-CoA => 4 CoA + 4 CO2 + Pinosylvin (rxn01814; conditional)
UDP-glucose + Curcumin <=> UDP + Curcumin monoglucoside (rxn13967; conditional)
UDP-glucose + Curcumin monoglucoside <=> UDP + Curcumin diglucoside (rxn14103; conditional)